Data on one enzyme class from the literature (BRENDA) (part 1 of 2)
Reaction: N-acetyl-D-glucosamine 6-phosphate + H2O = D-glucosamine 6-phosphate + acetate
Reaction and mechanism in Escherichia coli: N-acetyl-D-glucosamine 6-phosphate + H2O = D-glucosamine 6-phosphate + acetate (sequential mechanism with ordered release of products and a slow isomerization of the enzyme-acetate complex) [Souza 1997]; N-acetyl-D-glucosamine 6-phosphate + H2O = D-glucosamine 6-phosphate + acetate (catalytic mechanism, enzyme-substrate interaction analysis) [Xu 2006]; N-acetyl-D-glucosamine 6-phosphate + H2O = D-glucosamine 6-phosphate + acetate (active site structure at the bottom of the alpha-domain cavity, catalytic mechanism) [Ferreira 2006]
Natural substrates and products in Escherichia coli: N-acetyl-D-glucosamine 6-phosphate + H2O -> D-glucosamine 6-phosphate + acetate (enzyme is involved in aminosugar catabolism) [Ferreira 2000]; N-acetyl-D-glucosamine 6-phosphate + H2O -> D-glucosamine 6-phosphate + acetate [Xu 2006, Alvarez-Anorve 2005]; N-acetyl-D-glucosamine 6-phosphate + H2O -> D-glucosamine 6-phosphate + acetate (step in amino sugar catabolism) [Ferreira 2006]; N-acetyl-D-glucosamine-6-phosphate + H2O -> D-glucosamine 6-phosphate + acetate [Hall 2007b]
Substrates and products in Escherichia coli: N-acetyl-D-glucosamine 6-phosphate + H2O => D-glucosamine 6-phosphate + acetate [White 1967, White 1975]; N-acetyl-D-glucosamine 6-phosphate + H2O -> D-glucosamine 6-phosphate + acetate [Ferreira 2000, Ferreira 2006, Hall 2007a, Plumbridge 2009]; D-glucosamine 6-phosphate + acetate <=> N-acetyl-D-glucosamine 6-phosphate + H2O [Souza 1997]; N-acetyl-D-glucosamine 6-phosphate + H2O <=> D-glucosamine 6-phosphate + acetate [Souza 1997]; N-acetyl-D-galactosamine 6-phosphate + H2O -> D-galactosamine 6-phosphate + acetate [Hall 2007a]; N-acetyl-D-glucosamine 6-sulfate + H2O -> D-glucosamine 6-sulfate + acetate [Hall 2007a]; N-formyl-D-glucosamine 6-phosphate + H2O -> D-glucosamine 6-phosphate + formate [Hall 2007a]; N-thioacetyl-D-glucosamine 6-phosphate + H2O -> D-glucosamine 6-phosphate + thioacetate [Hall 2007a]; N-trifluoroacetyl-D-glucosamine 6-phosphate + H2O -> D-glucosamine 6-phosphate + trifluoroacetate [Hall 2007a]
Metals and ions in Escherichia coli: Zn2+ (1 equivalent of zinc bound at the Mbeta site, the enzyme contains a binuclear metal center at the active site) [Xu 2006]; enzyme inactivation by metal-sequestering agents and subsequent reactivation by the addition of several divalent cations [Ferreira 2006]; Zn2+ (zinc metalloenzyme, Zn2+ is bound to the enzyme, 1.4 Zn2+ per polypeptide chain, the metal binding site also binds a phosphate ion) [Ferreira 2006]; Zn (one cation per subunit) [Hall 2007a]; Zn (binding to the active site) [Hall 2007b]
Inhibitors (-) in Escherichia coli: acetate (no inhibition) [White 1967]; fructose-6-phosphate [White 1967, White 1975]; glucosamine 6-phosphate [White 1967]; glucosamine 6-phosphate (mixed type inhibition) [White 1975]; 5,5'-dithio-bis(2-nitrobenzoate) [Souza 1997]; acetate (competitive) [Souza 1997]; N-acetyl-D-glucosamine 6-phosphate (substrate inhibition at high concentrations) [Souza 1997]; methyl phosphonamidates inhibitor 1 (tetrahedral reaction intermediate analogues) [Xu 2006]; 1,10-phenanthroline [Ferreira 2006]; EDTA [Ferreira 2006]; enzyme inactivation by metal-sequestering agents and subsequent reactivation by the addition of several divalent cations [Ferreira 2006]; N-methylhydroxyphosphinyl-D-glucosamine 6-phosphate [Hall 2007b]
Ki in Escherichia coli: inhibition kinetics, inhibitor binding model [Xu 2006]; 0.000034 mM for methyl phosphonamidates inhibitor 1 (pH 7.5, 30°C, recombinant enzyme) [Xu 2006]
KM in Escherichia coli: 0.8 mM for N-acetyl-D-glucosamine 6-phosphate [White 1967]; 0.4 mM for N-acetyl-D-glucosamine 6-phosphate [Ferreira 2000]; 0.3 mM for N-acetyl-D-glucosamine 6-phosphate [Souza 1997]; 20 mM for acetate [Souza 1997]; 25 mM for glucosamine 6-phosphate [Souza 1997]; 0.08 mM for N-acetyl-D-glucosamine 6-phosphate [Hall 2007a]; 0.08 mM for N-acetyl-D-glucosamine 6-phosphate (mutant Q59A) [Hall 2007a]; 0.1 mM for N-acetyl-D-glucosamine 6-phosphate (Zn in acitve site changed to Mn) [Hall 2007a]; 0.15 mM for N-acetyl-D-glucosamine 6-phosphate (mutant E131A) [Hall 2007a]; 0.15 mM for N-acetyl-D-glucosamine 6-phosphate (Zn in acitve site changed to Co) [Hall 2007a]; 0.2 mM for N-acetyl-D-glucosamine 6-phosphate (Zn in acitve site changed to Cd) [Hall 2007a]; 0.2 mM for N-thioacetyl-D-glucosamine 6-phosphate (Zn in acitve site changed to Cd) [Hall 2007a]; 0.23 mM for N-acetyl-D-glucosamine 6-phosphate (Zn in acitve site changed to Fe) [Hall 2007a]; 0.23 mM for N-thioacetyl-D-glucosamine 6-phosphate (Zn in acitve site changed to Mn) [Hall 2007a]; 0.24 mM for N-thioacetyl-D-glucosamine 6-phosphate [Hall 2007a]; 0.29 mM for N-formyl-D-glucosamine 6-phosphate [Hall 2007a]; 0.31 mM for N-acetyl-D-glucosamine 6-phosphate (mutant Q59H) [Hall 2007a]; 0.33 mM for N-acetyl-D-glucosamine 6-phosphate (mutant H143Q) [Hall 2007a]; 0.4 mM for N-trifluoroacetyl-D-glucosamine 6-phosphate [Hall 2007a]; 0.64 mM for N-acetyl-D-glucosamine 6-phosphate (Zn in acitve site changed to Ni) [Hall 2007a]; 0.76 mM for N-acetyl-D-glucosamine 6-phosphate (mutant Y223F) [Hall 2007a]; 0.8 mM for N-acetyl-D-glucosamine 6-phosphate (mutant N61A) [Hall 2007a]; 1.24 mM for N-Acetyl-D-galactosamine 6-phosphate [Hall 2007a]; 1.7 mM for N-acetyl-D-glucosamine 6-phosphate (mutant N61H) [Hall 2007a]; 2 mM for N-acetyl-D-glucosamine 6-phosphate (mutant K139M) [Hall 2007a]; 2.1 mM for N-acetyl-D-glucosamine 6-phosphate (mutant H143N) [Hall 2007a]; 2.7 mM for N-acetyl-D-glucosamine 6-phosphate (mutant H251N) [Hall 2007a]; 3.6 mM for N-acetyl-D-glucosamine 6-phosphate (mutant E131Q) [Hall 2007a]; 4.9 mM for N-acetyl-D-glucosamine 6-sulfate [Hall 2007a]; 11 mM for N-acetyl-D-glucosamine 6-sulfate (Zn in acitve site changed to Cd) [Hall 2007a]
kcat in Escherichia coli: 105 s-1 for N-acetyl-D-glucosamine 6-phosphate [Souza 1997]; 0.02 s-1 for N-acetyl-D-glucosamine 6-phosphate (mutant D273A) [Hall 2007a]; 0.02 s-1 for N-acetyl-D-glucosamine 6-phosphate (mutant D273N) [Hall 2007a]; 0.43 s-1 for N-acetyl-D-glucosamine 6-phosphate (mutant H143N) [Hall 2007a]; 0.7 s-1 for N-acetyl-D-glucosamine 6-phosphate (mutant E131Q) [Hall 2007a]; 1.9 s-1 for N-acetyl-D-glucosamine 6-phosphate (mutant E131A) [Hall 2007a]; 2.4 s-1 for N-acetyl-D-glucosamine 6-phosphate (mutant H143Q) [Hall 2007a]; 2.6 s-1 for N-acetyl-D-glucosamine 6-phosphate (mutant N61H) [Hall 2007a]; 6.8 s-1 for N-acetyl-D-glucosamine 6-phosphate (mutant H251N) [Hall 2007a]; 10 s-1 for N-thioacetyl-D-glucosamine 6-phosphate [Hall 2007a]; 10 s-1 for N-acetyl-D-glucosamine 6-phosphate (mutant Q59A) [Hall 2007a]; 11 s-1 for N-thioacetyl-D-glucosamine 6-phosphate (Zn in acitve site changed to Mn) [Hall 2007a]; 22 s-1 for N-formyl-D-glucosamine 6-phosphate [Hall 2007a]; 23 s-1 for N-acetyl-D-glucosamine 6-sulfate (Zn in acitve site changed to Cd) [Hall 2007a]; 24 s-1 for N-acetyl-D-glucosamine 6-phosphate (mutant N61A) [Hall 2007a]; 32 s-1 for N-acetyl-D-glucosamine 6-phosphate (mutant Q59H) [Hall 2007a]; 35 s-1 for N-acetyl-D-glucosamine 6-phosphate (enzyme with 0.4 eqivalents of Zn per subunit bound) [Hall 2007a]; 41 s-1 for N-acetyl-D-glucosamine 6-phosphate (Zn in acitve site changed to Ni) [Hall 2007a]; 49 s-1 for N-acetyl-D-glucosamine 6-phosphate (mutant K139M) [Hall 2007a]; 58 s-1 for N-acetyl-D-glucosamine 6-phosphate (Zn in acitve site changed to Fe) [Hall 2007a]; 64 s-1 for N-acetyl-D-glucosamine 6-sulfate [Hall 2007a]; 92 s-1 for N-acetyl-D-glucosamine 6-phosphate (Zn in acitve site changed to Mn) [Hall 2007a]; 96 s-1 for N-acetyl-D-glucosamine 6-phosphate (enzyme with 1 equivalent of Zn per subunit bound) [Hall 2007a]; 128 s-1 for N-thioacetyl-D-glucosamine 6-phosphate (Zn in acitve site changed to Cd) [Hall 2007a]; 154 s-1 for N-Acetyl-D-galactosamine 6-phosphate [Hall 2007a]; 163 s-1 for N-acetyl-D-glucosamine 6-phosphate (Zn in acitve site changed to Cd) [Hall 2007a]; 167 s-1 for N-acetyl-D-glucosamine 6-phosphate (mutant Y223F) [Hall 2007a]; 177 s-1 for N-acetyl-D-glucosamine 6-phosphate (Zn in acitve site changed to Co) [Hall 2007a]; 2610 s-1 for N-trifluoroacetyl-D-glucosamine 6-phosphate [Hall 2007a]
Specific activity in Escherichia coli: 56 µmol/min/mg [White 1967]; 5.6 µmol/min/mg [White 1975]
Function in Escherichia coli: physiological function (part of the pathway responsible for the recycling of amino sugar components of peptidoglycan, the cataboloc pathway for the use of N-acetylglucosamine) [Plumbridge 2009]
Variants in Escherichia coli: a nagA mutation causes the accumulation of the allosteric activator GlcNAc6P, permitting allosteric activation of nagB, the GlcNAc6P deaminase, and derepresses the nag operon, with a stronger effect than a mutation of nagC, structure of the nag operon, overview [Alvarez-Anorve 2005]; mutations in nagA result in accumulation of millimolar of N-acetylglucosamine, presumably by preventing peptidoglycan recycling. Mutations in the genes encoding the key enzymes upstream of nagA in the recycling pathway (amG, nagZ, nagK, murQ, and anmK), which are expected to interrupt the recycling process, reduce but do not eliminate accumulation of N-acetyl-6-phosphate [Plumbridge 2009]
Subunits in Escherichia coli: tetramer (4 * 41000, SDS-PAGE) [Souza 1997]; tetramer (analysis of the dimer-dimer interface, the tertiary and quarternary structure, the apoenzyme shows conformational changes in two loops adjacent to the active site, crystal structure) [Ferreira 2006]; tetramer [Hall 2007a]
Molecular weight in Escherichia coli: 41000 Da (4 * 41000, SDS-PAGE) [Souza 1997]; 160000-165000 Da (non-denaturing PAGE, gel filtration) [Souza 1997]; 180000 Da [Hall 2007a]
pH optimum in Escherichia coli: 8.5 [White 1967, White 1975]; 7.5 (assay at) [Xu 2006, Ferreira 2006]
pH range in Escherichia coli: 7-9 (pH 7.0: about 45% of maximal activity, pH 9.0: about 55% of maximal activity) [White 1967]
Temperature optimum in Escherichia coli: 30 °C (assay at) [Xu 2006, Ferreira 2006]
Stability in Escherichia coli: prolonged dialysis against 10 mM sodium phosphate buffer, pH 7.0, causes little loss of activity [White 1967]
Crystal structure in Escherichia coli: purified recombinant enzyme, hanging drop vapour diffusion method, 18°C, precipitant is sodium dihydrogen phosphate, X-ray diffraction structure determination and analysis at 2.0-2.9 A resolution [Ferreira 2006]
Purification in Escherichia coli: anion exchange column [Hall 2007a]
Natural substrates and products in Mycolicibacterium smegmatis: N-acetyl-D-glucosamine-6-phosphate + H2O -> D-glucosamine 6-phosphate + acetate [Ahangar 2018]
Substrates and products in Mycolicibacterium smegmatis: no catalytic activity toward N-acetyl-D-glucosamine [Ahangar 2018]; N-acetyl-D-galactosamine-6-phosphate + H2O -> D-galactosamine 6-phosphate + acetate (low activity) [Ahangar 2018]; N-acetyl-D-glucosamine-6-phosphate + H2O -> D-glucosamine 6-phosphate + acetate (preferred substrate, structure of the GlcNAc6P substrate-binding site in MSNagA, overview) [Ahangar 2018]; N-acetyl-D-glucosamine-6-sulfate + H2O -> D-glucosamine 6-sulfate + acetate [Ahangar 2018]; N-acetyl-D-mannosamine-6-phosphate + H2O -> D-mannosamine 6-phosphate + acetate (low activity) [Ahangar 2018]
Metals and ions in Mycolicibacterium smegmatis: Fe2+ (the protein contains predominantly more zinc in a 12:1 zinc:iron ratio) [Ahangar 2018]; structure of the metal-binding site in MSNagA, overview [Ahangar 2018]; Zn2+ (the protein contains predominantly more zinc in a 12:1 zinc:iron ratio) [Ahangar 2018]
Inhibitors (-) in Mycolicibacterium smegmatis: 1,10-phenanthroline (results in unfolding and loss of catalytic activity at 10 mM) [Ahangar 2018]; EDTA (results in unfolding and loss of catalytic activity at 10 mM) [Ahangar 2018]; after treatment with 10 mM 1,10-phenanthroline or 10 mM EDTA, resulting in unfolding and loss of catalytic activity, the activity cannot be restored by addition of ZnCl2 to the metal-free enzyme, indicating that the metal ions are tightly coordinated in the active site and have an essential structural role in mycobacterial NagA enzymes [Ahangar 2018]
KM in Mycolicibacterium smegmatis: Michaelis-Menten kinetics [Ahangar 2018]; 3.2 mM for N-acetyl-D-glucosamine-6-phosphate (pH 7.0, 37°C, recombinant His6-tagged wild-type enzyme expressed from Mycobacterium smegmatis) [Ahangar 2018]; 5.2 mM for N-acetyl-D-glucosamine-6-phosphate (pH 7.0, 37°C, recombinant wild-type His6-tagged enzyme expressed from Escherichia coli) [Ahangar 2018]; 19.1 mM for N-acetyl-D-mannosamine-6-phosphate (pH 7.0, 37°C, recombinant His6-tagged wild-type enzyme expressed from Mycobacterium smegmatis) [Ahangar 2018]; 21.4 mM for N-acetyl-D-glucosamine-6-sulfate (pH 7.0, 37°C, recombinant His6-tagged wild-type enzyme expressed from Mycobacterium smegmatis) [Ahangar 2018]; 118.5 mM for N-acetyl-D-galactosamine-6-phosphate (pH 7.0, 37°C, recombinant His6-tagged wild-type enzyme expressed from Mycobacterium smegmatis) [Ahangar 2018]
kcat in Mycolicibacterium smegmatis: 20.7 s-1 for N-acetyl-D-glucosamine-6-phosphate (pH 7.0, 37°C, recombinant His6-tagged wild-type enzyme expressed from Escherichia coli) [Ahangar 2018]; 31.1 s-1 for N-acetyl-D-galactosamine-6-phosphate (pH 7.0, 37°C, recombinant His6-tagged wild-type enzyme expressed from Mycobacterium smegmatis) [Ahangar 2018]; 33.2 s-1 for N-acetyl-D-glucosamine-6-sulfate (pH 7.0, 37°C, recombinant His6-tagged wild-type enzyme expressed from Mycobacterium smegmatis) [Ahangar 2018]; 70.6 s-1 for N-acetyl-D-mannosamine-6-phosphate (pH 7.0, 37°C, recombinant His6-tagged wild-type enzyme expressed from Mycobacterium smegmatis) [Ahangar 2018]; 91.1 s-1 for N-acetyl-D-glucosamine-6-phosphate (pH 7.0, 37°C, recombinant His6-tagged wild-type enzyme expressed from Mycobacterium smegmatis) [Ahangar 2018]
kcat/KM in Mycolicibacterium smegmatis: 0.26 mM-1 s-1 for N-acetyl-D-galactosamine-6-phosphate (pH 7.0, 37°C, recombinant His6-tagged wild-type enzyme expressed from Mycobacterium smegmatis) [Ahangar 2018]; 1.55 mM-1 s-1 for N-acetyl-D-glucosamine-6-sulfate (pH 7.0, 37°C, recombinant His6-tagged wild-type enzyme expressed from Mycobacterium smegmatis) [Ahangar 2018]; 3.7 mM-1 s-1 for N-acetyl-D-mannosamine-6-phosphate (pH 7.0, 37°C, recombinant His6-tagged wild-type enzyme expressed from Mycobacterium smegmatis) [Ahangar 2018]; 3.98 mM-1 s-1 for N-acetyl-D-glucosamine-6-phosphate (pH 7.0, 37°C, recombinant His6-tagged wild-type enzyme expressed from Escherichia coli) [Ahangar 2018]; 28.47 mM-1 s-1 for N-acetyl-D-glucosamine-6-phosphate (pH 7.0, 37°C, recombinant His6-tagged wild-type enzyme expressed from Mycobacterium smegmatis) [Ahangar 2018]
Function in Mycolicibacterium smegmatis: metabolism (the enzyme NagA catalyzes a metabolic step that connects the glycolysis pathway with the peptidoglycan biosynthesis and the synthesis of cell wall macromolecules, overview) [Ahangar 2018]; the GlcNAc6P complex structure discloses the precise mode of GlcNAc6P binding and the structural framework of the active site, including two divalent metals located in the alpha/beta binuclear site. Enzyme structure comparisons, overview [Ahangar 2018]
Variants in Mycolicibacterium smegmatis: D267A (site-directed mutagenesis, inactive mutant) [Ahangar 2018]
Subunits in Mycolicibacterium smegmatis: enzyme structure comparisons, overview [Ahangar 2018]
pH optimum in Mycolicibacterium smegmatis: 7 (assay at) [Ahangar 2018]
pH range in Mycolicibacterium smegmatis: pH profile [Ahangar 2018]
Temperature optimum in Mycolicibacterium smegmatis: 37 °C (assay at) [Ahangar 2018]
Crystal structure in Mycolicibacterium smegmatis: purified recombinant His6-tagged enzyme MSNagA in both ligand-free form and in complex with the N-acetyl-D-glucosamine-6-phosphate substrate, X-ray diffraction structure determination and analysis at 2.6 and 2.0 A resolutions, respectively, molecular replacement [Ahangar 2018]
Cloning in Mycolicibacterium smegmatis: recombinant expression of N-terminally His6-tagged wild-type and mutant enzymes in Escherichia coli, coexpression with the Mtb GroES chaperone or pYUB1062, or overexpression in Mycobacterium smegmatis [Ahangar 2018]
Purification in Mycolicibacterium smegmatis: recombinant His6-tagged wild-type and mutant enzymes from Escherichia coli by cobalt affinity and anion exchange chromatography, followed by gel filtration [Ahangar 2018]
Application in Mycolicibacterium smegmatis: drug development (NagA is a potential antitubercular drug target because it represents the key enzymatic step in the generation of essential amino-sugar precursors required for Mtb cell wall biosynthesis and also influences recycling of cell wall peptidoglycan fragments) [Ahangar 2018]
Natural substrates and products in Mycobacterium marinum: N-acetyl-D-glucosamine-6-phosphate + H2O -> D-glucosamine 6-phosphate + acetate [Ahangar 2018]
Substrates and products in Mycobacterium marinum: no catalytic activity toward GlcNAc, GlcNGc6P, and MurNAc6P [Ahangar 2018]; N-acetyl-D-galactosamine-6-phosphate + H2O -> D-galactosamine 6-phosphate + acetate (very low activity) [Ahangar 2018]; N-acetyl-D-glucosamine-6-phosphate + H2O -> D-glucosamine 6-phosphate + acetate (preferred substrate) [Ahangar 2018]; N-acetyl-D-glucosamine-6-sulfate + H2O -> D-glucosamine 6-sulfate + acetate [Ahangar 2018]; N-acetyl-D-glucosamine-6-sulfate + H2O -> D-glucosamine 6-sulfate + acetate (low activity) [Ahangar 2018]; N-acetyl-D-mannosamine-6-phosphate + H2O -> D-mannosamine 6-phosphate + acetate (low activity) [Ahangar 2018]
Metals and ions in Mycobacterium marinum: 1,10-phenanthroline (results in unfolding and loss of catalytic activity at 10 mM) [Ahangar 2018]; EDTA (results in unfolding and loss of catalytic activity at 10 mM) [Ahangar 2018]; after treatment with 10 mM 1,10-phenanthroline or 10 mM EDTA, resulting in unfolding and loss of catalytic activity, the activity cannot be restored by addition of ZnCl2 to the metal-free enzyme, indicating that the metal ions are tightly coordinated in the active site and have an essential structural role in mycobacterial NagA enzymes [Ahangar 2018]
KM in Mycobacterium marinum: Michaelis-Menten kinetics [Ahangar 2018]; 3 mM for N-acetyl-D-glucosamine-6-phosphate (pH 7.0, 37°C, recombinant His6-tagged enzyme) [Ahangar 2018]; 19.3 mM for N-acetyl-D-mannosamine-6-phosphate (pH 7.0, 37°C, recombinant His6-tagged enzyme) [Ahangar 2018]; 20.9 mM for N-acetyl-D-glucosamine-6-sulfate (pH 7.0, 37°C, recombinant His6-tagged enzyme) [Ahangar 2018]; 145.4 mM for N-acetyl-D-galactosamine-6-phosphate (pH 7.0, 37°C, recombinant His6-tagged enzyme) [Ahangar 2018]
kcat in Mycobacterium marinum: 3-6 s-1 for N-acetyl-D-glucosamine-6-sulfate (pH 7.0, 37°C, recombinant His6-tagged enzyme) [Ahangar 2018]; 5.4 s-1 for N-acetyl-D-galactosamine-6-phosphate (pH 7.0, 37°C, recombinant His6-tagged enzyme) [Ahangar 2018]; 18.2 s-1 for N-acetyl-D-mannosamine-6-phosphate (pH 7.0, 37°C, recombinant His6-tagged enzyme) [Ahangar 2018]; 36.8 s-1 for N-acetyl-D-glucosamine-6-phosphate (pH 7.0, 37°C, recombinant His6-tagged enzyme) [Ahangar 2018]
kcat/KM in Mycobacterium marinum: 0.037 mM-1 s-1 for N-acetyl-D-galactosamine-6-phosphate (pH 7.0, 37°C, recombinant His6-tagged enzyme) [Ahangar 2018]; 0.943 mM-1 s-1 for N-acetyl-D-mannosamine-6-phosphate (pH 7.0, 37°C, recombinant His6-tagged enzyme) [Ahangar 2018]; 1.72 mM-1 s-1 for N-acetyl-D-glucosamine-6-sulfate (pH 7.0, 37°C, recombinant His6-tagged enzyme) [Ahangar 2018]; 12.27 mM-1 s-1 for N-acetyl-D-glucosamine-6-phosphate (pH 7.0, 37°C, recombinant His6-tagged enzyme) [Ahangar 2018]
Function in Mycobacterium marinum: metabolism (the enzyme NagA catalyzes a metabolic step that connects the glycolysis pathway with the peptidoglycan biosynthesis and the synthesis of cell wall macromolecules, overview) [Ahangar 2018]
Variants in Mycobacterium marinum: D272A (site-directed mutagenesis, inactive mutant) [Ahangar 2018]; E127A (site-directed mutagenesis, inactive mutant) [Ahangar 2018]; H139A (site-directed mutagenesis, inactive mutant) [Ahangar 2018]; H249A (site-directed mutagenesis, inactive mutant) [Ahangar 2018]; construction of mutant enzymes mutated to either a QXN motif to replicate the single metal-binding motif found in both the Escherichia coli and Vibrio cholerae NagA enzymes, or to AXA, resulting in highly reduced activity for the QXN mutant and complete loss of activity for the AXA mutant [Ahangar 2018]; R225A (site-directed mutagenesis, inactive mutant) [Ahangar 2018]
pH optimum in Mycobacterium marinum: 7 (assay at) [Ahangar 2018]
pH range in Mycobacterium marinum: pH profile [Ahangar 2018]
Temperature optimum in Mycobacterium marinum: 37 °C (assay at) [Ahangar 2018]
Cloning in Mycobacterium marinum: recombinant expression of N-terminally His6-tagged wild-type and mutant enzymes in Escherichia coli, coexpression with the Mtb GroES chaperone or pYUB1062 [Ahangar 2018]
Purification in Mycobacterium marinum: recombinant His6-tagged wild-type and mutant enzymes from Escherichia coli by cobalt affinity and anion exchange chromatography, followed by gel filtration [Ahangar 2018]
Application in Mycobacterium marinum: drug development (NagA is a potential antitubercular drug target because it represents the key enzymatic step in the generation of essential amino-sugar precursors required for Mtb cell wall biosynthesis and also influences recycling of cell wall peptidoglycan fragments) [Ahangar 2018]
Substrates and products in Alteromonas sp.: N-acetyl-D-glucosamine 6-phosphate + H2O -> D-glucosamine 6-phosphate + acetate [Yamano 2000]; N-acetyl-D-glucosamine 6-sulfate + H2O -> D-glucosamine 6-sulfate + acetate [Yamano 2000]; N-acetylglucosamine + H2O -> D-glucosamine + acetate [Yamano 2000]
Metals and ions in Alteromonas sp.: Co2+ (270% increase of activity by 5 mM) [Yamano 2000]
Inhibitors (-) in Alteromonas sp.: 2-mercaptoethanol [Yamano 2000]; Cu2+ [Yamano 2000]; EDTA [Yamano 2000]; iodoacetate [Yamano 2000]
KM in Alteromonas sp.: 0.3 mM for N-acetyl-D-glucosamine 6-phosphate (at 10°C) [Yamano 2000]; 0.38 mM for N-acetylglucosamine 6-phosphate (at 30°C) [Yamano 2000]; 5.9 mM for N-acetylglucosamine 6-sulfate (at 10°C) [Yamano 2000]; 12 mM for N-acetylglucosamine 6-sulfate (at 30°C) [Yamano 2000]; 98 mM for N-acetylglucosamine (at 10°C) [Yamano 2000]; 120 mM for N-acetylglucosamine (at 30°C) [Yamano 2000]
kcat in Alteromonas sp.: 0.013 s-1 for N-acetylglucosamine (at 10°C) [Yamano 2000]; 0.074 s-1 for N-acetylglucosamine 6-sulfate (at 30°C) [Yamano 2000]; 0.12 s-1 for N-acetylglucosamine 6-phosphate (at 10°C) [Yamano 2000]; 0.34 s-1 for N-acetylglucosamine 6-sulfate (at 30°C) [Yamano 2000]; 0.63 s-1 for N-acetylglucosamine (at 30°C) [Yamano 2000]; 0.68 s-1 for N-acetylglucosamine 6-phosphate (at 30°C) [Yamano 2000]
Specific activity in Alteromonas sp.: 14 µmol/min/mg [Yamano 2000]
Molecular weight in Alteromonas sp.: 148000 Da (gel filtration) [Yamano 2000]; 164000 Da (non-denaturing PAGE) [Yamano 2000]
Temperature optimum in Alteromonas sp.: 45 °C (hydrolysis of N-acetylglucosamine) [Yamano 2000]; 55 °C (hydrolysis of N-acetylglucosamine 6-phosphate) [Yamano 2000]
Temperature range in Alteromonas sp.: 20-60 °C (about 40% of maximal activity at 20°C and at 60°C, hydrolysis of N-acetylglucosamine) [Yamano 2000]; 40-70 °C (40°C: about 50% of maximal activity, 65°C: 60% of maximal activity, 70°C: 14% of maximal activity, hydrolysis of N-acetylglucosamine 6-phosphate) [Yamano 2000]
Thermal stability in Alteromonas sp.: 25 °C (30 min, stable up to) [Yamano 2000]; 60 °C (30 min, complete inactivation) [Yamano 2000]
Substrates and products in Vibrio cholerae serotype O1: N-acetyl-D-glucosamine 6-phosphate + H2O -> D-glucosamine 6-phosphate + acetate [Yamano 1996, Yamano 2000]; N-acetyl-D-glucosamine 6-sulfate + H2O -> D-glucosamine 6-sulfate + acetate [Yamano 1996, Yamano 2000]; N-acetylglucosamine + H2O -> D-glucosamine + acetate [Yamano 1996, Yamano 2000]
Metals and ions in Vibrio cholerae serotype O1: Co2+ (200% activation at 4 mM) [Yamano 1996]; Co2+ [Yamano 2000]
Inhibitors (-) in Vibrio cholerae serotype O1: Cu2+ (1 mM, complete inhibition) [Yamano 1996]; EDTA (1 mM, 25% inhibition) [Yamano 1996]; NEM (1 mM, complete inhibition) [Yamano 1996]; PCMB (0.1 mM, complete inhibition) [Yamano 1996]; Cu2+ [Yamano 2000]; EDTA [Yamano 2000]
KM in Vibrio cholerae serotype O1: 0.03 mM for N-acetylglucosamine 6-phosphate [Yamano 1996, Yamano 2000]; 4.6 mM for N-acetylglucosamine 6-sulfate [Yamano 1996, Yamano 2000]; 73 mM for N-acetylglucosamine [Yamano 1996, Yamano 2000]
kcat in Vibrio cholerae serotype O1: 0.97 s-1 for N-acetylglucosamine 6-phosphate [Yamano 1996, Yamano 2000]; 25 s-1 for N-acetylglucosamine [Yamano 1996, Yamano 2000]; 50 s-1 for N-acetylglucosamine 6-sulfate [Yamano 1996, Yamano 2000]
Specific activity in Vibrio cholerae serotype O1: 25.8 µmol/min/mg [Yamano 1996]
Subunits in Vibrio cholerae serotype O1: tetramer (4 * 45000, SDS-PAGE) [Yamano 1996]
Molecular weight in Vibrio cholerae serotype O1: 45000 Da (4 * 45000, SDS-PAGE) [Yamano 1996]; 190000 Da (gel filtration) [Yamano 1996]
pH optimum in Vibrio cholerae serotype O1: 7.8-8.5 [Yamano 1996]
Temperature optimum in Vibrio cholerae serotype O1: 37 °C [Yamano 1996]
pH stability in Vibrio cholerae serotype O1: 6-8 (30 min, stable up to 29°C, enzyme retains more than 70% of its activity at 30°C, complete loss of activity at 45°C) [Yamano 1996]
Thermal stability in Vibrio cholerae serotype O1: 29 °C (pH 6.0-8.0, 30 min, stable up to) [Yamano 1996]; 30 °C (pH 6.0-8.0, 30 min, enzyme retains more than 70% of its activity) [Yamano 1996]; 45 °C (pH 6.0-8.0, 30 min, complete loss of activity) [Yamano 1996]

Enzyme: EC 3.5.1.25: N-acetylglucosamine-6-phosphate deacetylase.
Class: Hydrolases > Acting on carbon-nitrogen bonds, other than peptide bonds > In linear amides
Synonyms: acetylglucosamine phosphate deacetylase, acetylaminodeoxyglucosephosphate acetylhydrolase, deacetylase, acetylglucosaminephosphate, 2-acetamido-2-deoxy-D-glucose-6-phosphate amidohydrolase, GlcNAc 6-P deacetylase, GlnNAc6P deacetylase, N-acetylglucosamine-6-phosphate deacetylase, NAGPase, NagA, N-acetyl-D-glucosamine-6-phosphate deacetylase, NAG2, GlcNAc-6-phosphate deacetylase, CaNAG2/Dac1, Lmo0956 protein, Lmo2108 protein, N-acetylglucosamine-6-phosphate de-N-acetylase, N-acetylglucosamine-6-P deacetylase, N-acetylglucosamine 6-phosphate deacetylase, Lmo0956, Lmo2108, MSNagA, MMNagA
BRENDA pathways: metabolism of amino sugars and derivatives
KEGG pathways: Amino sugar and nucleotide sugar metabolism; Galactose metabolism
MetaCyc pathways: D-galactosamine and N-acetyl-D-galactosamine degradation; N-acetyl-D-galactosamine degradation; N-acetylglucosamine degradation I; chitin degradation I (archaea); chitin derivatives degradation; peptidoglycan recycling I
Protein in Escherichia coli: K12 [White 1967]; studied in [White 1975, Ferreira 2000, Plumbridge 2009]; overproducing strain [Souza 1997]; gene nagA [Xu 2006, Alvarez-Anorve 2005]; nagA (P0AF18) [Ferreira 2006, Hall 2007a, Hall 2007b]
Names used in Escherichia coli: NagA [Xu 2006, Hall 2007b, Plumbridge 2009]; GlnNAc6P deacetylase [Alvarez-Anorve 2005]; N-acetylglucosamine-6-phosphate deacetylase [Ferreira 2006]; NAGPase [Ferreira 2006]; N-acetyl-D-glucosamine-6-phosphate deacetylase [Hall 2007a, Hall 2007b]
Protein in Mycolicibacterium smegmatis: A0A8B4QF55 [Ahangar 2018]
Names used in Mycolicibacterium smegmatis: MSNagA [Ahangar 2018]
Protein in Mycobacterium marinum: A0A3E2N0G4 [Ahangar 2018]
Names used in Mycobacterium marinum: MMNagA [Ahangar 2018]
Protein in Alteromonas sp.: studied in [Yamano 2000]
Protein in Vibrio cholerae serotype O1: Non-O1 [Yamano 1996]; studied in [Yamano 2000]

References:
[White 1967] White, R.J.; Pasternak, C.A. The purification and properties of N-acetylglucosamine 6-phosphate deacetylase from Escherichia coli (1967), Biochem. J., 105, 121-125.
[White 1975] White, R.J.; Pasternak, C.A. N-Acetylglucosamine-6-phosphate deacetylase and glucosamine-6-phosphate deaminase from Escherichia coli (1975), Methods Enzymol., 41, 497-502.
[Yamano 1996] Yamano, N.; Matsushita, Y.; Kamada, K.; Fujishima, S.; Arita, M. Purification and characterization of N-acetylglucosamine 6-phosphate deacetylase with activity against N-acetylglucosamine from Vibrio cholera Non-O1 (1996), Biosci. Biotechnol. Biochem., 60, 1320-1323.
[Ferreira 2000] Ferreira, F.M.; Mendoza-Hernandez, M.L.; Calcagno, F.; Minauro, L.F.; Delboni, L.F.; Oliva, G. Crystallization and preliminary crystallographic analysis of N-acetylglucosamine 6-phosphate deacetylase from Escherichia coli (2000), Acta Crystallogr. Sect. D, 56, 670-672.
[Souza 1997] Souza, J.M.; Plumbridge, J.A.; Calcagno, M.L. N-Acetylglucosamine-6-phosphate deacetylase from Escherichia coli: purification and molecular and kinetic characterization (1997), Arch. Biochem. Biophys., 340, 338-346.
[Yamano 2000] Yamano, N.; Higashida, N.; Endo, C.; Sakata, N.; Fujishima, S.; Maruyama, A.; Higashihara, T. Purification and characterization of N-acetylglucosamine-6-phosphate deacetylase from a psychrotrophic marine bacterium, Alteromonas species (2000), Mar. Biotechnol., 2, 57-64.
[Xu 2006] Xu, C.; Hall, R.; Cummings, J.; Raushel, F.M. Tight binding inhibitors of N-acyl amino sugar and N-acyl amino acid deacetylases (2006), J. Am. Chem. Soc., 128, 4244-4245.
[Alvarez-Anorve 2005] Alvarez-Anorve, L.I.; Calcagno, M.L.; Plumbridge, J. Why does Escherichia coli grow more slowly on glucosamine than on N-acetylglucosamine? Effects of enzyme levels and allosteric activation of GlcN6P deaminase (NagB) on growth rates (2005), J. Bacteriol., 187, 2974-2982.
[Ferreira 2006] Ferreira, F.M.; Mendoza-Hernandez, G.; Castaneda-Bueno, M.; Aparicio, R.; Fischer, H.; Calcagno, M.L.; Oliva, G. Structural analysis of N-acetylglucosamine-6-phosphate deacetylase apoenzyme from Escherichia coli (2006), J. Mol. Biol., 359, 308-321.
[Hall 2007a] Hall, R.S.; Xiang, D.F.; Xu, C.; Raushel, F.M. N-Acetyl-D-glucosamine-6-phosphate deacetylase: substrate activation via a single divalent metal ion (2007), Biochemistry, 46, 7942-7952.
[Hall 2007b] Hall, R.S.; Brown, S.; Fedorov, A.A.; Fedorov, E.V.; Xu, C.; Babbitt, P.C.; Almo, S.C.; Raushel, F.M. Structural diversity within the mononuclear and binuclear active sites of N-acetyl-D-glucosamine-6-phosphate deacetylase (2007), Biochemistry, 46, 7953-7962.
[Plumbridge 2009] Plumbridge, J. An alternative route for recycling of N-acetylglucosamine from peptidoglycan involves the N-acetylglucosamine phosphotransferase system in Escherichia coli (2009), J. Bacteriol., 191, 5641-5647.
[Ahangar 2018] Ahangar, M.S.; Furze, C.M.; Guy, C.S.; Cooper, C.; Maskew, K.S.; Graham, B.; Cameron, A.D.; Fullam, E. Structural and functional determination of homologs of the Mycobacterium tuberculosis N-acetylglucosamine-6-phosphate deacetylase (NagA) (2018), J. Biol. Chem., 293, 9770-9783 .